Organism: Plasmodium falciparum 3D7
Source: Malaria Parasite Metabolic Pathways (MPMP)

Proteins in the map:
- PF3D7_0802000: glutamate dehydrogenase, putative
- PF3D7_1435300: glutamate synthase [NADH], putative
- PF3D7_0801800: mannose-6-phosphate isomerase, putative
- PF3D7_1426700: phosphoenolpyruvate carboxylase
- PF3D7_1453800: glucose-6-phosphate dehydrogenase-6-phosphogluconolactonase
- PF3D7_0626800: pyruvate kinase
- PF3D7_1351000: phosphatidylinositol transfer protein, putative
- PF3D7_0720700: phosphoinositide-binding protein px1
- PF3D7_0704400: phosphoinositide-binding protein, putative
- PF3D7_0515300: phosphatidylinositol 3-kinase
- PF3D7_0110600: phosphatidylinositol-4-phosphate 5-kinase
- PF3D7_0311300
- PF3D7_0705500
- PF3D7_0814400
- PF3D7_1001600: exported lipase 2
- PF3D7_1124600: ethanolamine kinase
- PF3D7_1347700: ethanolamine-phosphate cytidylyltransferase
- PF3D7_1403700: translocation associated membrane protein, putative
- PF3D7_1409900: cytidine diphosphate-diacylglycerol synthase
- PF3D7_0209100: patatin-like phospholipase 1; PNPLA1
- PF3D7_0303200: lipin, putative
- PF3D7_0618900: phosphatidylinositol N-acetylglucosaminyltransferase subunit GPI1
- PF3D7_0626400
- PF3D7_0930500: diacylglycerol kinase, putative
- PF3D7_1232300: cytochrome b5, putative
- PF3D7_1238600: sphingomyelin phosphodiesterase
- PF3D7_1321500
- PF3D7_1410200: CTP synthase
- PF3D7_1308200: carbamoyl phosphate synthetase
- PF3D7_1414500: atypical protein kinase, ABC-1 family, putative
- PF3D7_1437400: pantothenate kinase 2
- PF3D7_1224000: GTP cyclohydrolase I
- PF3D7_1408000: plasmepsin II
- PF3D7_1027300: peroxiredoxin merozoite capping protein 1
- PF3D7_0918900: gamma-glutamylcysteine synthetase
- PF3D7_0302500
- PF3D7_1346300
- PF3D7_0711400
- PF3D7_0823300
- PF3D7_0501400: interspersed repeat antigen
- PF3D7_0511300
- PF3D7_0517400: FACT complex subunit SPT16, putative
- PF3D7_1209300: telomere repeat-binding zinc finger protein, putative
- PF3D7_0708000: cytoskeleton associated protein, putative
- PF3D7_0711500
- PF3D7_0817900: high mobility group protein B2
- PF3D7_0708800
- PF3D7_1023900
- PF3D7_1033600: pre-mRNA-splicing factor cef1, putative
- PF3D7_1104200: chromatin remodeling protein
- PF3D7_1329300: chromatin assembly factor 1 subunit, putative
- PF3D7_0306800
- PF3D7_0415300: cdc2-related protein kinase 3
- PF3D7_0419600: ran-specific GTPase-activating protein 1, putative
- PF3D7_0509100
- PF3D7_0527000: DNA replication licensing factor MCM3, putative
- PF3D7_0616200: kinetochore protein NDC80, putative
- PF3D7_0624600: iswi chromatin-remodeling complex atpase
- PF3D7_0919000: nucleosome assembly protein
- PF3D7_1203700: nucleosome assembly protein
- PF3D7_1220900
- PF3D7_1315900: exportin-T, putative
- PF3D7_0524000
- PF3D7_0408300
- PF3D7_1145400: dynamin-like protein
- PF3D7_0220000: liver stage antigen 3
- PF3D7_0316700
- PF3D7_1303200: SNARE protein, putative
- PF3D7_0709300: mediator of RNA polymerase II transcription subunit 14, putative
- PF3D7_1232500
- PF3D7_1016300: glycophorin binding protein
- PF3D7_1033200
- PF3D7_1145100: coatomer subunit gamma, putative
- PF3D7_1149000
- PF3D7_1352800: vacuolar fusion protein MON1, putative
- PF3D7_1361100: protein transport protein Sec24A
- PF3D7_0405100: protein transport protein Sec24B, putative
- PF3D7_1429800: coatamer beta subunit, putative
- PF3D7_1442900
- PF3D7_0102200: ring-infected erythrocyte surface antigen
- PF3D7_0202000
- PF3D7_0219700: gametocyte exported protein 20 Plasmodium exported protein (PHISTc), unknown function
- PF3D7_0415400
- PF3D7_0526200: ADP-ribosylation factor GTPase-activating protein 2
- PF3D7_0532100
- PF3D7_0606700: coatomer alpha subunit, putative
- PF3D7_0904100: AP-4 complex subunit epsilon, putative
- PF3D7_0936000
- PF3D7_1471100: exported protein 2
- PF3D7_1201000: Plasmodium exported protein (PHISTb), unknown function
- PF3D7_1219100: clathrin heavy chain, putative
- PF3D7_0815800: vacuolar protein sorting-associated protein 9, putative
- PF3D7_1243500: vacuolar protein-sorting-associated protein 32, putative
- PF3D7_0703500: erythrocyte membrane-associated antigen
- PF3D7_1304100: DNA ligase I
- PF3D7_0818700: DNA helicase, putative
- PF3D7_1362200: RuvB-like helicase 3
- PF3D7_1459000: ATP-dependent RNA helicase DBP5
- PF3D7_0310500
- PF3D7_0903400: ATP-dependent RNA helicase ddx60, putative
- PF3D7_0918600: ATP-dependent DNA helicase Q1; bloom protein homolog
- PF3D7_1251500: ATP-dependent RNA helicase drs1, putative
- PF3D7_0821300: ATP-dependent RNA helicase dhx36, putative
- PF3D7_1418900: ATP-dependent RNA helicase DBP4, putative
- PF3D7_0508700: pre-mRNA-processing ATP-dependent RNA helicase PRP5, putative
- PF3D7_0917600: pre-mRNA-splicing factor ATP-dependent RNA helicase PRP43, putative
- PF3D7_1433500
- PF3D7_0510500: topoisomerase I
- PF3D7_0411900: DNA polymerase alpha
- PF3D7_0630300: DNA polymerase epsilon catalytic subunit A, putative
- PF3D7_0705400: DNA replication licensing factor MCM7
- PF3D7_1317100: DNA replication licensing factor MCM4
- PF3D7_1417800: DNA replication licensing factor MCM2
- PF3D7_0820000: helicase SRCAP, putative Snf2-related CBP activator, putative
- PF3D7_1011700: DNA repair protein RAD23, putative
- PF3D7_1146600: ooocyst rupture protein 1, putative
- PF3D7_1361900: proliferating cell nuclear antigen 1
- PF3D7_1415000: uracil-DNA glycosylase
- PF3D7_1427500: DNA mismatch repair protein MSH2, putative
- PF3D7_0505500: DNA mismatch repair protein MSH6, putative
- PF3D7_1005500: regulator of nonsense transcripts 1, putative
- PF3D7_0219600: replication factor c subunit 1
- PF3D7_0705300
- PF3D7_0408500
- PF3D7_0605500: cyclin dependent kinase binding protein, putative
- PF3D7_0904800: replication protein A1, small fragment
- PF3D7_0917700: GPN-loop GTPase, putative
- PF3D7_1201500: XPA binding protein 1, putative
- PF3D7_0816000: ribosome assembly protein RRB1, putative
- PF3D7_0814200: DNA/RNA-binding protein Alba 1
- PF3D7_1006200: DNA/RNA-binding protein Alba 3
- PF3D7_0812500: RNA-binding protein, putative
- PF3D7_1002400: transformer-2 protein homolog beta, putative
- PF3D7_1004400: RNA-binding protein, putative
- PF3D7_0728900
- PF3D7_1006800: G-strand-binding protein 2
- PF3D7_1454000: RNA-binding protein, putative
- PF3D7_0916700: RNA-binding protein musashi, putative
- PF3D7_0416000: RNA-binding protein, putative
- PF3D7_0605100
- PF3D7_1359400: Cugbp Elav-like family member 1
- PF3D7_1007700
- PF3D7_1008800: nucleolar protein 5, putative
- PF3D7_1014600: transcriptional coactivator ADA2
- PF3D7_1139300: ap2 domain transcription factor ap2-g5, putative
- PF3D7_1143100
- PF3D7_1449500: AP2 domain transcription factor, putative, AP2-O5
- PF3D7_0613800
- PF3D7_0802100
- PF3D7_1030000
- PF3D7_0610900: transcription elongation factor SPT5, putative
- PF3D7_1426100: transcription factor btf3, putative
- PF3D7_1103800: CCR4-NOT transcription complex subunit not1-g, putative
- PF3D7_1235300: CCR4-NOT transcription complex subunit 4, putative
- PF3D7_1107300: polyadenylate-binding protein-interacting protein 1, putative
- PF3D7_1110200: pre-mRNA-processing factor 6, putative
- PF3D7_1132600: pre-mRNA-splicing factor 38A, putative
- PF3D7_1319300: tRNA (guanine(26)-n(2))-dimethyltransferase, putative
- PF3D7_1349800: GPN-loop GTPase, putative
- PF3D7_1429400: rRNA (adenosine-2'-O-)-methyltransferase, putative
- PF3D7_0303300: DNA-directed RNA polymerases I, II, and III subunit RPABC2, putative
- PF3D7_0509400
- PF3D7_0318200: DNA-directed RNA polymerase II subunit RPB1
- PF3D7_0511500: RNA pseudouridylate synthase, putative
- PF3D7_0518500: ATP-dependent RNA helicase DDX23, putative
- PF3D7_0615400: ribonuclease, putative
- PF3D7_0725000
- PF3D7_0908600: ribosomal RNA methyltransferase, putative
- PF3D7_1227500
- PF3D7_0619400: cell division cycle protein 48 homologue, putative
- PF3D7_1238300: pre-mRNA-splicing factor CWC22, putative
- PF3D7_0317700: CPSF (cleavage and polyadenylation specific factor), subunit A, putative
- PF3D7_1224300: polyadenylate-binding protein 1, putative
- PF3D7_0920900: U4/U6 snRNA-associated-splicing factor, putative
- PF3D7_1220100: pre-mRNA-processing factor 17, putative
- PF3D7_1231600: pre-mRNA-splicing factor ATP-dependent RNA helicase PRP2, putative
- PF3D7_1234800: splicing factor 3B subunit 3, putative
- PF3D7_1321700: splicing factor 1
- PF3D7_1367100: U1 small nuclear ribonucleoprotein 70 kda homolog, putative
- PF3D7_1030100: pre-mRNA-splicing factor ATP-dependent RNA helicase PRP22, putative
- PF3D7_1022400: serine/arginine-rich splicing factor 4
- PF3D7_1407300: pre-mRNA-splicing factor 38B, putative
- PF3D7_0422500: pre-mRNA-splicing helicase BRR2, putative
- PF3D7_1107800: AP2 domain transcription factor, putative
- PF3D7_1317000: U4/U6.U5 tri-snRNP-associated protein 2, putative
- PF3D7_0503300: serine/arginine-rich splicing factor 12
- PF3D7_0308900
- PF3D7_0218500: small nuclear ribonucleoprotein Sm D2, putative
- PF3D7_1402700: U2 snRNP-associated SURP motif-containing protein, putative
- PF3D7_0517300: serine/arginine-rich splicing factor 1
- PF3D7_0307100: 40S ribosomal protein S12, putative
- PF3D7_0516200
- PF3D7_1317800: 40S ribosomal protein S19
- PF3D7_0706400: 60S ribosomal protein L37
- PF3D7_0517000: 60S ribosomal protein L12, putative
- PF3D7_1130200: 60S ribosomal protein P0

Pathway name: phosphopr
